# HMOX2
Organism: Homo sapiens

Complexes listed under this subunit:
- HMOX2 x2 [PDB; PDB:2rgz, PDB:2q32, PDB:5uc8, PDB:5uca, PDB:5uc9, PDB:2qpp]